Probable crotonobetaine/carnitine-CoA ligase (caiC, b0037, UniProt P31552)

Organism: Escherichia coli K-12 MG1655
EC: 6.2.1.48
General function: Involved in catalytic activity
Specific function: Could catalyze the transfer of CoA to carnitine, generating the initial carnitinyl-CoA needed for the CaiB reaction cycle

Pathways:
L-carnitine degradation I (PW002037); Operon: 16S ribosomal RNA modification & chaperone (PW001877); Operon: probable carnitine operon (PW001875)

Metabolites:
Adenosine monophosphate; Adenosine triphosphate; ADP; Carnitine; Coenzyme A; Crotonobetaine; Crotonobetainyl-CoA; D-Carnitinyl-CoA; L-Carnitine; L-Carnitinyl-CoA; Phosphate; Pyrophosphate

Gene Ontology:
Function: catalytic activity
Process: metabolic process

References:
PMID 9278503, PMID 7815937, PMID 16738553, PMID 11749953, PMID 12664169, PMID 15518548, PMID 1630901